# KSHV latency-associated nuclear antigen
KEGG ortholog K21664
Symbol: vLANA, ORF73

[Pathways]
Kaposi sarcoma-associated herpesvirus infection (map05167)
Viral carcinogenesis (map05203)

[Networks]
Kaposi sarcoma-associated herpesvirus (KSHV) (nt06164)
WNT signaling (cancer) (nt06215)
Cell cycle (cancer) (nt06230)
WNT signaling (nt06505)
KSHV LANA to p21-cell cycle G1/S (N00169)
KSHV LANA to cell cycle G1/S (N00170)
KSHV LANA to Wnt signaling pathway (N00175)

[Functional classification]
KEGG Orthology (KO) > Brite Hierarchies > Viral protein families > Viral proteins
Viral proteins > dsDNA viruses > Kaposi's sarcoma-associated herpesvirus (Human herpesvirus 8)

[References]
Glenn M et al. Identification of a spliced gene from Kaposi's sarcoma-associated herpesvirus encoding a protein with similarities to latent membrane proteins 1 and 2A of  Epstein-Barr virus. J Virol 73:6953-63 (1999) doi:10.1128/JVI.73.8.6953-6963.1999
Garber AC et al. DNA binding and modulation of gene expression by the latency-associated nuclear antigen of Kaposi's sarcoma-associated herpesvirus. J Virol 75:7882-92 (2001) doi:10.1128/JVI.75.17.7882-7892.2001
